RHEA:79307: citrate(in) + 3 H(+)(in) = citrate(out) + 3 H(+)(out)

Participants:
- citrate [citrate(3−)] (inside): CHEBI:16947; formula C6H5O7, charge -3; SMILES O=C([O-])CC(O)(CC(=O)[O-])C(=O)[O-]
- 3 x H(+) [hydron] (inside): CHEBI:15378; formula H, charge 1; SMILES [H+]
- citrate [citrate(3−)] (outside): CHEBI:16947; formula C6H5O7, charge -3; SMILES O=C([O-])CC(O)(CC(=O)[O-])C(=O)[O-]
- 3 x H(+) [hydron] (outside): CHEBI:15378; formula H, charge 1; SMILES [H+]
Reaction SMILES (left to right): O=C([O-])CC(O)(CC(=O)[O-])C(=O)[O-].[H+].[H+].[H+]>>O=C([O-])CC(O)(CC(=O)[O-])C(=O)[O-].[H+].[H+].[H+]
Status: approved, transport across a membrane, chemically balanced.

Enzymes curated in Swiss-Prot (1 proteins, 1 organisms):
- Bacillus subtilis (strain 168): cimH, Citrate/malate-proton symporter (P94363; physiological direction right-to-left; experimental; PMID:11566984)

Literature: PMID:11566984
